Enzyme: tryptamine 5-hydroxylase
EC 1.14.14.186
Class: Oxidoreductases > Acting on paired donors, with incorporation or reduction of molecular oxygen > With reduced flavin or flavoprotein as one donor, and incorporation of one atom of oxygen into the other donor
Systematic name: tryptamine,NADPH---hemoprotein reductase:oxygen oxidoreductase (5-hydroxylating)
Also called: CYP71P1 (gene name)

## Reaction
- tryptamine + O2 + [reduced NADPH---hemoprotein reductase] = serotonin + H2O + [oxidized NADPH---hemoprotein reductase]

## Reactions in KEGG
- Tryptamine + [Reduced NADPH---hemoprotein reductase] + Oxygen <=> Serotonin + [Oxidized NADPH---hemoprotein reductase] + H2O (R12659)

## Substrates
- tryptamine; O2; [reduced NADPH---hemoprotein reductase]

## Products
- serotonin; H2O; [oxidized NADPH---hemoprotein reductase]

## Pathways
- Tryptophan metabolism (map00380)
- Metabolic pathways (map01100)
- Biosynthesis of secondary metabolites (map01110)

## Comment
- A cytochrome P-450. The enzyme has been characterized from rice (Oryza sativa) and walnut (Juglans regia).

## Orthologs
- tryptamine 5-hydroxylase (CYP71P1, K24541)

## History
- EC 1.14.14.186 created 2024

## References
- Schroder P et al. Latest on enzymology of serotonin biosynthesis in walnut seeds. Adv Exp Med Biol 467:637-44 (1999) PMID:10721112
- Fujiwara T et al. Sekiguchi lesion gene encodes a cytochrome P450 monooxygenase that catalyzes conversion of tryptamine to serotonin in rice. J Biol Chem 285:11308-13 (2010) PMID:20150424
- Park S et al. Production of serotonin by dual expression of tryptophan decarboxylase and tryptamine 5-hydroxylase in Escherichia coli. Appl Microbiol Biotechnol 89:1387-94 (2011) PMID:21080162
- Park S et al. Transcriptional suppression of tryptamine 5-hydroxylase, a terminal serotonin biosynthetic gene, induces melatonin biosynthesis in rice (Oryza sativa L.). J Pineal Res 55:131-7 (2013) PMID:23521226
